*Arginine and Proline Metabolism in Trypanosoma cruzi Dm28c
Subsystem of iIS312_Trypomastigote, a genome-scale metabolic model of Trypanosoma cruzi Dm28c. It holds 4 reactions and 4 genes.

- L-Arginine + H2O -> L Ornithine C5H13N2O2 + Urea in the peroxisome/glyoxysome. Arginase, encoded by TCDM_00553.
- 1-Pyrroline-5-carboxylate + 2 H+ + Nicotinamide adenine dinucleotide phosphate - reduced -> Nicotinamide adenine dinucleotide phosphate + L-Proline in the cytosol. Pyrroline-5-carboxylate reductase (EC 1.5.1.2), encoded by TCDM_02525. Rhea 14111, 14112; KEGG R01251; MetaNetX MNXR102302. Closed in the default model.
- ATP C10H12N5O13P3 + L-Proline + TRNA(Pro) -> AMP C10H12N5O7P + Diphosphate + L-Prolyl-tRNA(Pro) in the cytosol. Prolyl-tRNA synthetase (EC 6.1.1.15), encoded by TCDM_05295. KEGG R03661; MetaNetX MNXR103208.
- L-Arginine + ATP C10H12N5O13P3 + TRNA(Arg) -> AMP C10H12N5O7P + L-Arginyl-tRNA(Arg) + Diphosphate in the cytosol. Arginyl-tRNA synthetase (EC 6.1.1.19), encoded by TCDM_04526. KEGG R03646; MetaNetX MNXR95950.

Genes: TCDM_00553, TCDM_02525, TCDM_04526, TCDM_05295